Reaction: H+ + NADPH + 3-Bromobenzaldehyde <-> NADP+ + 3-Bromobenzyl alcohol (SABIO-RK)
MetaNetX Reaction: MNXR130051